Biogenesis and functions of mitochondrial cytochrome c

Organism: Plasmodium falciparum 3D7
Source: Malaria Parasite Metabolic Pathways (MPMP)

Roles in the map and the genes that fill them:
- cytochrome b-c1: PF3D7_0306000 (cytochrome b-c1 complex subunit 8, putative)
- cytochrome b-c1 complex (EC 1.10.2.2): PF3D7_1012300 (cytochrome b-c1 complex subunit 7, putative); PF3D7_1426900 (cytochrome b-c1 complex subunit 6, putative)
- cytochrome b-c1 complex subunit Rieske, putative (EC 1.10.2.2): PF3D7_1439400
- cytochrome c: PF3D7_1404100 (cytochrome c, putative)
- cytochrome c heme lyase (EC 4.4.1.17): PF3D7_1224600 (cytochrome c heme lyase, putative)
- cytochrome c oxidase (EC 1.9.3.1): PF3D7_0927800 (COX5B cytochrome c oxidase subunit 5B, putative); PF3D7_0928000 (COX6b cytochrome c oxidase subunit 6B, putative); PF3D7_1361700 (cytochrome c oxidase subunit 2a, putative); PF3D7_1430900 (cytochrome c oxidase subunit 2b, putative); PF3D7_1475300 (COX11 cytochrome c oxidase assembly protein putative); mal_mito_2 (COX 1 cytochrome c oxidase subunit I)
- ferrochelatase (EC 4.99.1.1): PF3D7_1364900 (ferrochelatase, HemH)
- HCCS (EC 4.4.1.17): PF3D7_1224600 (cytochrome c heme lyase, putative)
- RACK: PF3D7_0826700 (receptor for activated c kinase)
- TOM22: PF3D7_0524700 (mitochondrial import receptor subunit TOM22, putative)
- TOM40: PF3D7_0617000 (mitochondrial import receptor subunit TOM40, putative)

Category: Physiology > Mitochondrial functions
